a 1,2-diacyl-sn-glycero-3-phospho-(1'-sn-glycerol)(in) + ATP + H2O = a 1,2-diacyl-sn-glycero-3-phospho-(1'-sn-glycerol)(out) + ADP + phosphate + H(+)
Rhea reaction RHEA:66344

Left side:
- a 1,2-diacyl-sn-glycero-3-phospho-(1'-sn-glycerol) [1,2-diacyl-sn-glycero-3-phospho-(1'-sn-glycerol)(1−)] (inside): CHEBI:64716; formula C8H12O10PR2, charge -1; SMILES *C(=O)OC[C@H](COP(=O)([O-])OC[C@@H](O)CO)OC(*)=O
- ATP [ATP(4−)]: CHEBI:30616; formula C10H12N5O13P3, charge -4; SMILES Nc1ncnc2c1ncn2[C@@H]1O[C@H](COP(=O)([O-])OP(=O)([O-])OP(=O)([O-])[O-])[C@@H](O)[C@H]1O
- H2O [water]: CHEBI:15377; formula H2O, charge 0; SMILES O
Right side:
- a 1,2-diacyl-sn-glycero-3-phospho-(1'-sn-glycerol) [1,2-diacyl-sn-glycero-3-phospho-(1'-sn-glycerol)(1−)] (outside): CHEBI:64716; formula C8H12O10PR2, charge -1; SMILES *C(=O)OC[C@H](COP(=O)([O-])OC[C@@H](O)CO)OC(*)=O
- ADP [ADP(3−)]: CHEBI:456216; formula C10H12N5O10P2, charge -3; SMILES Nc1ncnc2c1ncn2[C@@H]1O[C@H](COP(=O)([O-])OP(=O)([O-])[O-])[C@@H](O)[C@H]1O
- phosphate [hydrogenphosphate]: CHEBI:43474; formula HO4P, charge -2; SMILES O=P([O-])([O-])O
- H(+) [hydron]: CHEBI:15378; formula H, charge 1; SMILES [H+]
Reaction SMILES (left to right): *C(=O)OC[C@H](COP(=O)([O-])OC[C@@H](O)CO)OC(*)=O.NC1=NC=NC2=C1N=CN2[C@@H]1O[C@H](COP(=O)([O-])OP(=O)([O-])OP(=O)([O-])[O-])[C@@H](O)[C@H]1O.[H]O[H]>>*C(=O)OC[C@H](COP(=O)([O-])OC[C@@H](O)CO)OC(*)=O.NC1=NC=NC2=C1N=CN2[C@@H]1O[C@H](COP(=O)([O-])OP(=O)([O-])[O-])[C@@H](O)[C@H]1O.O=P([O-])([O-])O.[H+]
Status: approved, transport across a membrane, chemically balanced.

Enzymes curated in Swiss-Prot (3 proteins, 3 organisms):
- Mus musculus (Mouse): Abca3, Phospholipid-transporting ATPase ABCA3 (Q8R420; physiological direction left-to-right; experimental; PMID:17142808)
- Homo sapiens (Human): ABCA3, Phospholipid-transporting ATPase ABCA3 (Q99758; physiological direction left-to-right; by similarity)
- Rattus norvegicus (Rat): Abca3, Phospholipid-transporting ATPase ABCA3 (A0A0G2K1Q8; physiological direction left-to-right; by similarity)

Literature: PMID:17142808
